8 reactions in ModelSEED biochemistry, ordered through shared intermediates.

1. rxn02544 | UDPglucose:vitexin 2''-O-beta-D-glucosyltransferase | UDP + Flavosativaside => UDP-glucose + H+ + Vitexin | EC 2.4.1.105
2. rxn04638 | R06823 | Vitexin => Vitexin 2''-rhamnoside
3. rxn04639 | S-adenosyl-L-methionine:vitexin-2''-O-beta-L-rhamnoside 7-O-methyltransferase | S-Adenosyl-L-methionine + Vitexin 2''-rhamnoside <=> S-Adenosyl-homocysteine + Isoswertisin 2''-rhamnoside | EC 2.1.1.153
4. rxn04637 | R06822 | Apigenin => Vitexin
5. rxn45837 | unnamed reaction | Vitexin + UDP-L-rhamnose <=> UDP + H+ + Vitexin 2''-rhamnoside | dG'0 -2.3 +/- 0.5 kcal/mol (eQuilibrator)
6. rxn27442 | UDP-glucose:vitexin 2''-O-beta-D-glucosyltransferase | UDP + Flavosativaside => H+ + Vitexin + UDP-GLUCOSE | EC 2.4.1.105
7. rxn45566 | unnamed reaction | S-Adenosyl-homocysteine => S-Adenosyl-L-methionine + Vitexin 2''-rhamnoside | EC 2.1.1.153
8. rxn47531 | unnamed reaction | UDP-glucose + Apigenin => UDP + 2 H+ + Vitexin

These steps belong to the MetaCyc pathway vitexin and derivatives biosynthesis.
Classes: Flavone Biosynthesis; Flavonoid Biosynthesis; Phenylpropanoid Derivative Biosynthesis; Secondary Metabolite Biosynthesis